EC 1.20.99.1: arsenate reductase (donor)

Class: Oxidoreductases (EC 1.-.-.-) > Acting on phosphorus or arsenic in donors (EC 1.20.-.-) > With other acceptors (EC 1.20.99.-)
Reaction catalysed:
- arsenite + A + H2O = arsenate + AH2 + H(+)
Rhea reactions: arsenite + A + H2O = arsenate + AH2 + H(+) (RHEA:18449)
Comments:
- Benzyl viologen can act as an acceptor.
- Unlike EC 1.20.4.1 reduced glutaredoxin cannot serve as a reductant.
- Formerly EC 1.97.1.6.
Cofactors recorded on its proteins: [4Fe-4S] cluster (2), Mo-bis(molybdopterin guanine dinucleotide) (2)

Swiss-Prot proteins (2 in 2 organisms):
- Chrysiogenes arsenatis: arrA (Q5Y818)
- Shewanella sp. (strain ANA-3): arrA (Q7WTU0)
